Prdx6, peroxiredoxin 6 (Mus musculus)
=====================================

Lipid-related gene in the LIPID MAPS Proteome Database (LMP001393). Gene ID 11758. UniProt O08709.

Synonyms: 1-cysPrx; 9430088D19Rik; AA690119; Aop2; Aop2-rs3; Brp-12; CC26; CP-3; GPx; Ltw-4; Ltw4; Lvtw-4; NSGP; NSGPx; ORF06; Prdx5; Prdx6-rs3; aiPLA2; mKIAA0106
Alternate names: peroxiredoxin-6; 1-Cys Prx; 1-Cys peroxiredoxin; antioxidant protein 2; non-selenium glutathione peroxidase; peroxiredoxin 5, related sequence 3; peroxiredoxin 6, related sequence 3; anti-oxidant protein 2, related sequence 3; acidic calcium-independent phospholipase A2
Map Location: 1 H2.1 1 69.75 cM
EC Number: 1.11.1.15
Catalytic Activity: 2 glutathione + H(2)O(2) = glutathione disulfide + 2 H(2)O.
Catalytic Activity: 2 R'-SH + ROOH = R'-S-S-R' + H(2)O + ROH.
Function: Involved in redox regulation of the cell. Can reduce H(2)O(2) and short chain organic, fatty acid, and phospholipid hydroperoxides. May play a role in the regulation of phospholipid turnover as well as in protection against oxidative injury (By similarity). {ECO:0000250}.
Similarity: Belongs to the AhpC/TSA family. Rehydrin subfamily. {ECO:0000305}.
Similarity: Contains 1 thioredoxin domain. {ECO:0000255 PROSITE- ProRule:PRU00691}.
Subcellular Location: Cytoplasm {ECO:0000250}. Lysosome {ECO:0000250}. Cytoplasmic vesicle {ECO:0000250}. Note=Also found in lung secretory organelles. {ECO:0000250}.
Subunit: Homodimer. Interacts with GSTP1; mediates PRDX6 glutathionylation and regeneration. Interacts with APEX1 and STH (By similarity). May interact with FAM168B (By similarity). May interact with HTR2A. {ECO:0000250, ECO:0000269 PubMed:14988405}.
Tissue Specificity: Highly expressed in heart, kidney and liver. Moderate expression in brain and stomach. Very low levels in intestine.
KEGG pathways: Metabolic pathways; Phenylalanine metabolism
BioCyc pathways: phosphate acquisition II
Reactome pathways: Detoxification of Reactive Oxygen Species
GO function: glutathione peroxidase activity (IEA); hydrolase activity (IEA); peroxidase activity (IMP); peroxiredoxin activity (IEA)
GO process: bleb assembly (IMP); lipid catabolic process (IEA); response to reactive oxygen species (IMP)
GO component: cytoplasmic vesicle (IEA); cytosol (IDA); lysosome (IEA); mitochondrion (IDA)
Domains: Alkyl hydroperoxide reductase subunit C/ Thiol specific antioxidant; Peroxiredoxin, AhpC-type; Peroxiredoxin, C-terminal; Thioredoxin-like fold